FBXO2 (F-box protein 2)
Signalling relations curated in SPIKE. Organism: Homo sapiens.

Upstream: MYC inhibits (-) FBXO2 by transcription regulation. MYC putative target genes [Zeller 2006, PMID 17093053]
Interacts with: GJB2 (IP) [PMID 15109709, 17494702]; SKP1 (Y2H) [PMID 17494702]; HHIP [PMID 16682404]